A compound

## Properties
- Formula: C10H13NO2
- Exact mass: 179.0946
- Mol weight: 179.22

Name of this compound: Phenacetin
KEGG compound C07591
Also called: Acetophenetidin

## Comment
- Same as: D00569

## Cross-references
- CAS: 62-44-2
- PubChem: 9793
- ChEBI: 8050
- PDB-CCD: N4E[PDBj]
- NIKKAJI: J2.348E
